MNXR203512: reaction in the MetaNetX namespace

Reaction: 2-oxoglutarate (MNXM1368744) + D-proline (MNXM162989) + O2 (MNXM735438) = CO2 (MNXM13) + succinate (MNXM25) + cis-4-hydroxy-D-proline (MNXM2813)
Mass and charge balanced.

The same reaction in each source database:
- Rhea 82163: D-proline + 2-oxoglutarate + O2 = cis-4-hydroxy-D-proline + succinate + CO2
